Reaction: ubiquinone-8 (MNXM1368798) + (S)-dihydroorotate (MNXM252) = ubiquinol-8 (MNXM191) + orotate (MNXM235)
Mass and charge balanced.
Compounds:
- ubiquinone-8 (MNXM1368798; chebi:61683), C49H74O4, charge 0, SMILES COC1=C(OC)C(=O)C(C/C=C(\C)CC/C=C(\C)CC/C=C(\C)CC/C=C(\C)CC/C=C(\C)CC/C=C(\C)CC/C=C(\C)CCC=C(C)C)=C(C)C1=O
- (S)-dihydroorotate (MNXM252; chebi:30864), C5H5N2O4, charge -1, SMILES O=C1C[C@@H](C(=O)[O-])NC(=O)N1
- ubiquinol-8 (MNXM191; chebi:61682), C49H76O4, charge 0, SMILES COC1=C(O)C(C)=C(C/C=C(\C)CC/C=C(\C)CC/C=C(\C)CC/C=C(\C)CC/C=C(\C)CC/C=C(\C)CC/C=C(\C)CCC=C(C)C)C(O)=C1OC
- orotate (MNXM235; chebi:30839), C5H3N2O4, charge -1, SMILES O=C1C=C(C(=O)[O-])NC(=O)N1

The same reaction in each source database:
- BiGG: Orotate C5H3N2O4 + Ubiquinol-8 = (S)-Dihydroorotate + Ubiquinone-8
- Rhea: (S)-dihydroorotate + ubiquinone-8 = ubiquinol-8 + orotate
- ModelSEED: S-Dihydroorotate + Ubiquinone-8 = Orotate + Ubiquinol-8
- ModelSEED: S-Dihydroorotate + Ubiquinone-8 = Orotate + ubiquinol(8)
- VMH: Ubiquinone-8 + (S)-dihydroorotate => Ubiquinol-8 + Orotate

Names: Dihydoorotic acid dehydrogenase (quinone8); Dihydooroticaciddehydrogenase(quinone8); (S)-dihydroorotate:quinone oxidoreductase; (S)-dihydroorotate:(acceptor) oxidoreductase; (S)-dihydroorotate:acceptor oxidoreductase; DHOD; DHOD (ambiguous); DHODH; DHODase (ambiguous); DHOdehase; DHOdehase (ambiguous); DIHYDROOROTATE-DEHYDROGENASE-RXN.c.metaexp.CPD-9956_UBIQUINONE-8; dihydoorotic acid dehydrogenase (quinone8); dihydroorotate dehydrogenase (quinone); dihydroorotate:ubiquinone oxidoreductase; DIHYDROOROTATE-DEHYDROGENASE-RXN.p.metaexp.CPD-9956_UBIQUINONE-8; DIHYDROOROTATE-DEHYDROGENASE-RXN.c.plantexp.UBIQUINOL-8_UBIQUINONE-8; DIHYDROOROTATE-DEHYDROGENASE-RXN.w.plantexp.UBIQUINOL-8_UBIQUINONE-8; DIHYDROOROTATE-DEHYDROGENASE-RXN.w.araexp.CPD-9956_UBIQUINONE-8; DIHYDROOROTATE-DEHYDROGENASE-RXN.e.maizeexp.CPD-9956_UBIQUINONE-8
EC numbers: 1.3.3.1 (Transferred entry: 1.3.98.1); 1.3.5.2 (dihydroorotate dehydrogenase (quinone))
Source identifiers: BiGG DHORD2, BiGG DHORD9m, Rhea 28687, ModelSEED rxn08335, ModelSEED rxn36702, ModelSEED rxn37588, ModelSEED rxn37592, ModelSEED rxn37676, ModelSEED rxn38081, VMH DHORD2
MetaNetX MNXR97418
